One subsystem of Koduru2022 - Lactobacillus fermentum ATCC 14931 (BioModels MODEL2210190004), a genome-scale metabolic model of Limosilactobacillus fermentum ATCC 14931: 16 reactions and 14 genes.

1. UDP-N-acetylmuramoyl-L-alanyl-D-glutamate-lysine synthetase (alpha-glutamate), EC 6.3.2.7
   ATP + L-Lysine + UDP-N-acetylmuramoyl-L-alanyl-D-glutamate -> ADP + 2 H+ + Phosphate + UDP-N-acetylmuramoyl-L-alanyl-D-glutamyl-L-lysine  (cytoplasm)
   Genes: COBRAProtein485

2. UDP N acetylmuramoyl L alanyl D glutamyl L lysyl D alanyl D alanine synthetase alpha glutamate, EC 6.3.2.10
   D-Alanyl-D-alanine + ATP + UDP-N-acetylmuramoyl-L-alanyl-D-glutamyl-L-lysine -> ADP + Phosphate + UDP N acetylmuramoyl L alanyl D glutamyl L lysyl D alanyl D alanine  (cytoplasm)

3. phospho N acetylmuramoyl pentapeptide transferase alpha glutamate, EC 2.7.8.13
   UDP N acetylmuramoyl L alanyl D glutamyl L lysyl D alanyl D alanine + Undecaprenyl phosphate -> Undecaprenyl diphospho N acetylmuramoyl L alanyl D glutamyl L lysyl D alanyl D alanine + UMP  (cytoplasm)

4. UDP N acetylglucosamine N acetylmuramyl pentapeptide pyrophosphoryl undecaprenol N acetylglucosamine transferase, EC 2.4.1.227
   Undecaprenyl diphospho N acetylmuramoyl L alanyl D glutamyl L lysyl D alanyl D alanine + UDP-N-acetyl-D-glucosamine -> H+ + Undecaprenyl diphospho N acetylmuramoyl N acetylglucosamine L alanyl D glutamyl L lysyl D alanyl D alanine + UDP  (cytoplasm)
   Genes: COBRAProtein488

5. UDP-N-acetylglucosamine 1-carboxyvinyltransferase, EC 2.5.1.7
   Phosphoenolpyruvate + UDP-N-acetyl-D-glucosamine -> Phosphate + UDP-N-acetyl-3-O-(1-carboxyvinyl)-D-glucosamine  (cytoplasm)
   Genes: COBRAProtein487 or COBRAProtein486

6. undecaprenyldiphospho-muramoylpentapeptide beta-N-acetylglucosaminyltransferase, EC 2.4.1.227
   Undecaprenyl-diphospho-N-acetylmuramoyl-L-alanyl-gamma-D-glutamyl-L-lysyl-D-alanyl-D-alanine + UDP-N-acetyl-D-glucosamine -> H+ + Undecaprenyl-diphospho-N-acetylmuramoyl-(N-acetylglucosamine)-L-alanyl-gamma-D-glutamyl-L-lysyl-D-alanyl-D-alanine + UDP  (cytoplasm)
   Genes: COBRAProtein488

7. peptidoglycan glycosyltransferase, EC 2.4.1.129
   Undecaprenyl-diphospho-N-acetylmuramoyl-(N-acetylglucosamine)-L-alanyl-gamma-D-glutamyl-L-lysyl-D-alanyl-D-alanine -> Undecaprenyl diphosphate + peptido1-LFE  (cytoplasm)
   Genes: COBRAProtein26 or COBRAProtein27

8. undecaprenyl-diphosphatase, EC 3.6.1.27
   H2O + Undecaprenyl diphosphate -> H+ + Phosphate + Undecaprenyl phosphate  (cytoplasm)

9. phospho-N-acetylmuramoyl-pentapeptide-transferase (meso-2, EC 2.7.8.13
   Undecaprenyl phosphate + UDP-N-acetylmuramoyl-L-alanyl-D-glutamyl-meso-2,6-diaminopimeloyl-D-alanyl-D-lactate -> Undecaprenyl-diphospho-N-acetylmuramoyl-L-alanyl-D-glutamyl-meso-2,6-diaminopimeloyl-D-alanyl-D-lactate + UMP  (cytoplasm)
   Genes: COBRAProtein386

10. UDP-N-acetylglucosamine-N-acetylmuramyl-(pentapeptide)pyrophosphoryl-undecaprenol N-acetylglucosamine transferase, EC 2.4.1.227
   UDP-N-acetyl-D-glucosamine + Undecaprenyl-diphospho-N-acetylmuramoyl-L-alanyl-D-glutamyl-meso-2,6-diaminopimeloyl-D-alanyl-D-lactate -> H+ + Undecaprenyl-diphospho-N-acetylmuramoyl-(N-acetylglucosamine)-L-alanyl-D-glutamyl-meso-2,6-diaminopimeloyl-D-alanyl-D-lactate + UDP  (cytoplasm)
   Genes: COBRAProtein488

11. peptidoglycan glycosyltransferase, EC 2.4.1.129
   Undecaprenyl-diphospho-N-acetylmuramoyl-(N-acetylglucosamine)-L-alanyl-D-glutamyl-meso-2,6-diaminopimeloyl-D-alanyl-D-lactate -> peptidoglycan with D-lac as C-terminal residue to form pentadepsipeptide + Undecaprenyl diphosphate  (cytoplasm)
   Genes: (COBRAProtein26 and COBRAProtein27 and COBRAProtein25) or (COBRAProtein26 and COBRAProtein27 and COBRAProtein28)

12. undecaprenol kinase, EC 2.7.1.66
   ATP + Undecaprenol -> ADP + H+ + Undecaprenyl phosphate  (cytoplasm)
   Genes: COBRAProtein494

13. D-alanine-D-alanine dipeptidase, EC 3.4.17.14
   D-Alanyl-D-alanine + H2O -> 2 D-Alanine  (cytoplasm)
   Genes: COBRAProtein531 or COBRAProtein530

14. D-alanyl-D-alanine carboxypeptidase, EC 3.4.17.8
   H2O + UDP-N-acetylmuramoyl-L-alanyl-D-glutamyl-meso-2,6-diaminopimeloyl-D-alanyl-D-alanine <-> D-Alanine + UDP-N-acetylmuramoyl-L-alanyl-D-gamma-glutamyl-meso-2,6-diaminopimelate-D-alanine  (cytoplasm)
   Genes: COBRAProtein531

15. serine-type D-Ala-D-Ala carboxypeptidase, EC 3.4.16.4
   H2O + peptido1_LFE -> D-Alanine + peptido_LFE  (cytoplasm)
   Genes: COBRAProtein531

16. GDP-mannose mannosyl hydrolase
   H2O + gdpman -> GDP + H+ + D-Mannose  (cytoplasm)
   Genes: COBRAProtein587 or COBRAProtein587 or COBRAProtein578 or COBRAProtein587 or COBRAProtein587

Genes: COBRAProtein26, COBRAProtein27, COBRAProtein386, COBRAProtein25, COBRAProtein28, COBRAProtein485, COBRAProtein487, COBRAProtein486, COBRAProtein488, COBRAProtein494, COBRAProtein531, COBRAProtein530, COBRAProtein587, COBRAProtein578

Subsystem: Peptidoglycan biosynthesis